Complex: ADRA1B-RAB7A complex, sphingosine 1-phosphate-stimulated
Species: Homo sapiens
Database: CORUM
Description: The Rab GTPase family controls endocytosis, vesicular trafficking, and endosomal fusion. Among their properties is the differential distribution of its members on the surface of various organelles. In the endocytic pathway, Rab5 controls traffic from the plasma membrane to early endosomes, whereas Rab4 and Rab11 regulate rapid and slow recycling from early endosomes to the plasma membrane, respectively. Moreover, Rab7 and Rab9 regulate the traffic from late endosomes to lysosomes and recycling to the trans-Golgi. When alpha1B-adrenergic receptors were stimulated with noradrenaline (norepinephrine), the receptors interacted with proteins present in early endosomes, such as the early endosomes antigen 1, Rab5, Rab4, and Rab11 but not with late endosome markers, such as Rab9 and Rab7. In contrast, sphingosine 1-phosphate stimulation induced rapid and transient alpha1B-adrenergic receptor interaction of relatively small magnitude with Rab5 and a more pronounced and sustained one with Rab9; interaction was also observed with Rab7 (PMID: 25799564).
Functions: endocytosis; G protein-coupled receptor signaling pathway; receptor internalization; adrenergic receptor signaling pathway
Cell line: HEK293 cells
Purification: fluorescent resonance energy transfer
Reference: PMID 25799564

Subunits (2):
- ADRA1B (adrenoceptor alpha 1B): Alpha-1B adrenergic receptor
- RAB7A (RAB7A, member RAS oncogene family): Ras-related protein Rab-7a
